MNXR151938: flaviolin,NADPH:oxygen oxidoreductase

Reaction: 2 Flaviolin (MNXM1372541) + O2 (MNXM735438) + NADPH (MNXM738702) = 3,3'-biflaviolin (MNXM4979) + NADP(+) (MNXM5) + 2 H2O (WATER)
Mass and charge balanced.
EC numbers: 1.14.21.7 (Transferred entry: 1.14.19.69)

The same reaction in each source database:
- ModelSEED rxn14013 (flaviolin,NADPH:oxygen oxidoreductase; CYP 158A2; CYP158A2; R08912; biflaviolin synthase; cytochrome P450 158A2): NADPH + O2 + H+ + 2 Flaviolin = 2 H2O + NADP + 3,3'-Biflaviolin
